# SLC29A2
Organism: Homo sapiens
Protein name: Equilibrative nucleoside transporter 2

Ligands in cell-cell communication lists:
Adenine: listed by MEBOCOST; metabolite transporter
Adenosine: listed by MEBOCOST; metabolite transporter
Cytidine: listed by MEBOCOST; metabolite transporter
Cytosine: listed by MEBOCOST; metabolite transporter
Deoxyadenosine: listed by MEBOCOST; metabolite transporter
Deoxycytidine: listed by MEBOCOST; metabolite transporter
Deoxyguanosine: listed by MEBOCOST; metabolite transporter
Deoxyinosine: listed by MEBOCOST; metabolite transporter
Deoxyuridine: listed by MEBOCOST; metabolite transporter
Guanine: listed by MEBOCOST; metabolite transporter
Guanosine: listed by MEBOCOST; metabolite transporter
Hypoxanthine: listed by MEBOCOST; metabolite transporter
Inosine: listed by MEBOCOST; metabolite transporter
Thymidine: listed by MEBOCOST; metabolite transporter
Thymine: listed by MEBOCOST; metabolite transporter
Uracil: listed by MEBOCOST; metabolite transporter
Uridine: listed by MEBOCOST; metabolite transporter